Pathway: adenosylcobalamin biosynthesis
Organism: Acinetobacter baumannii (strain ACICU)

Class: Cofactor biosynthesis

Sub-pathway: adenosylcobalamin from cob(II)yrinate a,c-diamide
Step 7 of 7: Adenosylcobinamide-GDP ribazoletransferase, gene cobS (ACICU_01690), UniProt B2HZL6, EC 2.7.8.26
  alpha-ribazole + adenosylcob(III)inamide-GDP = adenosylcob(III)alamin + GMP + H(+) [RHEA:16049]
  alpha-ribazole 5'-phosphate + adenosylcob(III)inamide-GDP = adenosylcob(III)alamin 5'-phosphate + GMP + H(+) [RHEA:23560]
  Cofactors: Mg(2+)
  Location: Cell inner membrane; Multi-pass membrane protein
  Function: Joins adenosylcobinamide-GDP and alpha-ribazole to generate adenosylcobalamin (Ado-cobalamin). Also synthesizes adenosylcobalamin 5'-phosphate from adenosylcobinamide-GDP and alpha-ribazole 5'-phosphate.
  Evidence for the pathway: by sequence model
